TRIM36: pathway-derived functional interactions
Reactome functional interaction network. Organism: Homo sapiens.

TRIM36 acts on [catalysis, same complex, shared input] UBE2A.
TRIM36 acts on and is acted on by [catalysis, same complex, shared input] RPS27A, UBA52, UBB, UBC.
TRIM36 acts on and is acted on by [catalysis, shared input] BTRC, CCNF, CUL1, DTX3L, FBXL12, FBXL13, FBXL14, FBXL15, FBXL16, FBXL18, FBXL19, FBXL20, FBXL21P, FBXL22, FBXL3, FBXL4, FBXL5, FBXL7, FBXL8, FBXO10, FBXO11, FBXO15, FBXO17, FBXO2, FBXO21, FBXO22, FBXO27, FBXO30, FBXO31, FBXO32, FBXO4, FBXO40, FBXO41, FBXO44, FBXO6, FBXO7, FBXO9, FBXW10, FBXW11, FBXW12, FBXW2, FBXW4, FBXW5, FBXW7, FBXW8, FBXW9, HECTD2, HERC5, HERC6, HUWE1, LMO7, LONRF1, MIB2, MYLIP, NEDD4L, RBBP6, RBCK1, RBX1, RLIM, RNF114, RNF115, RNF144B, RNF19A, RNF19B, RNF213, RNF217, SIAH1, SIAH2, SKP1, SKP2, SMURF2, SPSB1, TRIM21, TRIM69, TRIP12, UBR2, UNKL, WSB1, ZNRF1, ZNRF2.